Kinetic measurements of one enzymatic reaction
Homo sapiens: In linear amides (EC 3.5.1).
  - forward direction; recombinant; pH 7.5, 37 °C; kcat 0.037 ± 0.003 s^-1, Km(Malonyl-protein) 6.1e-06 ± 2.8e-06 M, concentration(Malonyl-protein) 0 to 0.00075 M, concentration(NAD+) 0.001 M, kcat/Km(Malonyl-protein) 6100 M^-1 s^-1
  - forward direction; recombinant; pH 7.5, 37 °C; kcat/Km(Malonyl-protein) 1600 M^-1 s^-1, concentration(NAD+) 0.001 M, concentration(Malonyl-protein) 0 to 0.00075 M, Km(Malonyl-protein) 8.7e-06 ± 1.3e-06 M, kcat 0.014 ± 0.001 s^-1
  - forward direction; recombinant; pH 7.5, 37 °C; Km(Malonyl-protein) 0.00015 ± 4e-05 M, concentration(NAD+) 0.001 M, concentration(Malonyl-protein) 0 to 0.00075 M, kcat 0.079 ± 0.008 s^-1, kcat/Km(Malonyl-protein) 520 M^-1 s^-1

Reaction: NAD+ + Malonyl-protein <-> Nicotinamide + Protein + O-Malonyl-ADP-ribose (SABIO-RK)